CLEC12B (Homo sapiens): relations recorded in Comparative Toxicogenomics Database
Gene-to-gene relations here were derived automatically, often by joining two papers through a shared chemical. They need not mean that one gene acts on the other.

CLEC12B is affected by Arsenic [PMID 25304211]; CGP 52608 [PMID 28238834]; benzo[a]pyrene [PMID 27901495]; dioxygen [PMID 26516004]; nickel atom [PMID 24768652].
CLEC12B is in a complex with RORA.